iJO1366: Methionine Metabolism
Organism: Escherichia coli str. K-12 substr. MG1655
15 reactions and 15 genes.

1. Homoserine O-succinyltransferase, EC 2.3.1.46
   L-Homoserine + Succinyl-CoA => CoA + O-Succinyl-L-homoserine  (cytosol)
   Genes: metA [b4013]

2. O-succinylhomoserine lyase (L-cysteine), EC 2.5.1.48
   L-Cysteine + O-Succinyl-L-homoserine => L-Cystathionine + H+ + Succinate  (cytosol)
   Genes: metB [b3939]

3. Cystathionine b-lyase, EC 4.4.1.8
   L-Cystathionine + H2O => L-Homocysteine + Ammonium + Pyruvate  (cytosol)
   Genes: malY [b1622] or metC [b3008]

4. Homocysteine S-methyltransferase, EC 2.1.1.10
   S-Adenosyl-L-methionine + L-Homocysteine => S-Adenosyl-L-homocysteine + H+ + L-Methionine  (cytosol)
   Genes: mmuM [b0261]

5. S-adenosylhomocysteine nucleosidase, EC 3.2.2.9
   S-Adenosyl-L-homocysteine + H2O => Adenine + S-Ribosyl-L-homocysteine  (cytosol)
   Genes: mtn [b0159]

6. S-ribosylhomocysteine cleavage enzyme, EC 4.4.1.21
   S-Ribosyl-L-homocysteine => 4,5-dihydroxy-2,3-pentanedione + L-Homocysteine  (cytosol)
   Genes: luxS [b2687]

7. 4,5-dihydroxy-2,3-pentanedione cyclization (spontaneous)
   4,5-dihydroxy-2,3-pentanedione => (2R,4S)-2-methyl-2,4-dihydroxydihydrofuran-3-one  (cytosol)
   Genes: none (spontaneous)

8. (2R,4S)-2-methyl-2,3,3,4-tetrahydroxytetrahydrofuran synthesis (spontaneous)
   H2O + (2R,4S)-2-methyl-2,4-dihydroxydihydrofuran-3-one => (2R,4S)-2-methyl-2,3,3,4-tetrahydroxytetrahydrofuran  (cytosol)
   Genes: none (spontaneous)

9. Homocysteine Methyltransferase, EC 2.1.1.10
   L-Homocysteine + S-Methyl-L-methionine => H+ + 2 L-Methionine  (cytosol)
   Genes: mmuM [b0261]

10. Methionine adenosyltransferase, EC 2.5.1.6
   ATP + H2O + L-Methionine => S-Adenosyl-L-methionine + Phosphate + Diphosphate  (cytosol)
   Genes: metK [b2942]

11. Methionine oxidation (spontaneous)
   Hydrogen peroxide + L-Methionine => H2O + L-Methionine Sulfoxide  (cytosol)
   Genes: none (spontaneous)

12. L-methionine-S-oxide reductase, EC 1.8.4.14, 1.8.4.13
   L-Methionine Sulfoxide + Reduced thioredoxin => H2O + L-Methionine + Oxidized thioredoxin  (cytosol)
   Genes: (msrA [b4219] and trxC [b2582]) or (msrA [b4219] and trxA [b3781]) or (bisC [b3551] and trxC [b2582]) or (bisC [b3551] and trxA [b3781])

13. Methionine oxidation 2 (spontaneous)
   Hydrogen peroxide + L-Methionine => H2O + L-methionine-R-sulfoxide  (cytosol)
   Genes: none (spontaneous)

14. L-methionine-R-sulfoxide reductase, EC 1.8.4.14
   L-methionine-R-sulfoxide + Reduced thioredoxin => H2O + L-Methionine + Oxidized thioredoxin  (cytosol)
   Genes: (msrB [b1778] and trxC [b2582]) or (msrB [b1778] and trxA [b3781])

15. Methionine synthase, EC 2.1.1.13
   5-Methyltetrahydrofolate + L-Homocysteine => H+ + L-Methionine + 5,6,7,8-Tetrahydrofolate  (cytosol)
   Genes: metH [b4019] or metE [b3829]